Caption: Cell‐Type‐Specific Roles of NINJ1 in Vascular Homeostasis and Disease. NINJ1 orchestrates distinct signaling pathways across major vascular cell types, regulating both homeostatic functions and pathological processes. In endothelial cells (blue), NINJ1 activates the NF‐κB/CXCL‐8 axis, promoting neutrophil recruitment and NET formation, mediates plasma membrane rupture (PMR) leading to DAMP release (HMGB1, IL‐1α, ATP), and modulates angiogenic signaling through VEGF, collectively contributing to inflammation, blood‐brain barrier breakdown, and atherosclerosis progression. In macrophages (red), NINJ1 facilitates trans‐endothelial migration via N‐NAM homophilic adhesion, promotes M1 polarization through MAPK activation and PI3K/Akt inhibition with subsequent expression of pro‐inflammatory mediators (TNF‐α, IL‐6, iNOS), undergoes MMP‐9‐mediated proteolytic cleavage to generate soluble NINJ1 (sNINJ1) that paradoxically promotes M2 polarization, and enables inflammasome‐dependent IL‐1β and IL‐18 release through PMR. In pericytes (purple), NINJ1 regulates the angiopoietin‐1/angiopoietin‐2 ratio to control Tie2 activation and vessel maturation, mediates N‐NAM‐dependent endothelial cell adhesion, maintaining blood‐brain barrier integrity, and modulates VEGF expression to balance angiogenic sprouting with functional perfusion. In vascular smooth muscle cells (green), NINJ1 influences PDGFRβ/FAK signaling to maintain the contractile phenotype, regulates migration, proliferation, and ECM production, thereby contributing to neointimal hyperplasia, and potentially mediates cell death through PMR, thereby contributing to plaque instability. Dotted arrows indicate intercellular crosstalk pathways. Under homeostatic conditions, NINJ1 maintains cell adhesion, vascular tone, and controlled inflammation, and promotes balanced angiogenesis. During disease states, including atherosclerosis, diabetic vasculopathy, stroke, and vascular injury, dysregulated NINJ1 expression and function drive pathological vascular remodeling and inflammation. Solid arrows, activation; dashed arrows, nuclear translocation or transcriptional regulation; dotted arrows, intercellular crosstalk
Paper: Ninjurin1 in cardiovascular and vascular biology: From molecular mechanisms to therapeutic opportunities. Muhammad Mamunur Rashid Mahib, et al. Clin Transl Med. 2026 Mar;16(3). PMC13093763, F3
Pathway figure: Cell‐Type‐Specific Roles of NINJ1 in Vascular Homeostasis and Disease
